# Chorismate synthase (gene AROC, UniProt A5UNA1, HMDBP12867); also called CS, 5-enolpyruvylshikimate-3-phosphate phospholyase

Organism: Methanobrevibacter smithii ATCC 35061
EC: 4.2.3.5
Specific function: Catalyzes the anti-1,4-elimination of the C-3 phosphate and the C-6 proR hydrogen from 5-enolpyruvylshikimate-3-phosphate (EPSP) to yield chorismate, which is the branch point compound that serves as the starting substrate for the three terminal pathways of aromatic amino acid biosynthesis. This reaction introduces a second double bond into the aromatic ring system.
Domains: Chorismate_synt (PF01264)

## Pathways
Biosynthesis of amino acids (map01230); Biosynthesis of secondary metabolites (map01110); chorismate biosynthesis; Phenylalanine, tyrosine and tryptophan biosynthesis (map00400)

## Associated metabolites
D-Erythrose

## Gene Ontology
Biological process: cellular amino acid biosynthetic process; aromatic amino acid family biosynthetic process; chorismate biosynthetic process
Molecular function: chorismate synthase activity

## References
PMID 17563350